Reaction catalysed:
- a beta-D-Man-(1->4)-beta-D-GlcNAc-(1->4)-alpha-D-GlcNAc-diphospho-di-trans,poly-cis-dolichol + GDP-alpha-D-mannose = an alpha-D-Man-(1->3)-beta-D-Man-(1->4)-beta-D-GlcNAc-(1->4)-alpha-D-GlcNAc-diphospho-di-trans,poly-cis-dolichol + GDP + H(+)
Rhea reactions: a beta-D-Man-(1->4)-beta-D-GlcNAc-(1->4)-alpha-D-GlcNAc-diphospho-di-trans,poly-cis-dolichol + GDP-alpha-D-mannose = an alpha-D-Man-(1->3)-beta-D-Man-(1->4)-beta-D-GlcNAc-(1->4)-alpha-D-GlcNAc-diphospho-di-trans,poly-cis-dolichol + GDP + H(+) (RHEA:29515)
Pathways recorded on its proteins:
- Protein modification; protein glycosylation (13)

Swiss-Prot proteins (13 in 13 organisms):
- Candida albicans (strain SC5314 / ATCC MYA-2876) (Yeast): ALG2 (Q59LF2)
- Candida glabrata (strain ATCC 2001 / BCRC 20586 / JCM 3761 / NBRC 0622 / NRRL Y-65 / CBS 138) (Yeast) (Nakaseomyces glabratus): ALG2 (Q6FJJ9)
- Debaryomyces hansenii (strain ATCC 36239 / CBS 767 / BCRC 21394 / JCM 1990 / NBRC 0083 / IGC 2968) (Yeast) (Torulaspora hansenii): ALG2 (Q6BVA4)
- Dictyostelium discoideum (Social amoeba): alg2 (Q7KWM5)
- Eremothecium gossypii (strain ATCC 10895 / CBS 109.51 / FGSC 9923 / NRRL Y-1056) (Yeast) (Ashbya gossypii): ALG2 (Q755C1)
- Homo sapiens (Human): ALG2 (Q9H553)
- Kluyveromyces lactis (strain ATCC 8585 / CBS 2359 / DSM 70799 / NBRC 1267 / NRRL Y-1140 / WM37) (Yeast) (Candida sphaerica): ALG2 (Q6CWQ0)
- Mus musculus (Mouse): Alg2 (Q9DBE8)
- Neurospora crassa (strain ATCC 24698 / 74-OR23-1A / CBS 708.71 / DSM 1257 / FGSC 987): alg-2 (Q8X0H8)
- Rhizomucor pusillus: ALG2 (O94738)
- Saccharomyces cerevisiae (strain ATCC 204508 / S288c) (Baker's yeast): ALG2 (P43636)
- Schizosaccharomyces pombe (strain 972 / ATCC 24843) (Fission yeast): alg2 (Q96WW6)
- Yarrowia lipolytica (strain CLIB 122 / E 150) (Yeast) (Candida lipolytica): ALG2 (Q6C3V7)

This is EC 2.4.1.132, GDP-Man:Man1GlcNAc2-PP-dolichol alpha-1,3-mannosyltransferase.
Other names: GDP-Man:Man1GlcNAc2-PP-Dol alpha-1,3-mannosyltransferase; mannosyltransferase II
Class: Transferases (EC 2.-.-.-) > Glycosyltransferases (EC 2.4.-.-) > Hexosyltransferases (EC 2.4.1.-)
Comments:
- The biosynthesis of asparagine-linked glycoproteins utilizes a dolichyl diphosphate-linked glycosyl donor, which is assembled by the series of membrane-bound glycosyltransferases that comprise the dolichol pathway.
- Alg2 mannosyltransferase from Saccharomyces cerevisiae carries out an alpha1,3-mannosylation of D-Man-beta-(1->4)-D-GlcNAc-beta-(1->4)-D-GlcNAc-diphosphodolichol, followed by an alpha1,6-mannosylation (cf. EC 2.4.1.257), to form the first branched pentasaccharide intermediate of the dolichol pathway.
